Glutathione: A Samsonian life-sustaining small molecule that protects against oxidative stress, ageing and damaging inflammation
Glutathione: A Samsonian life-sustaining small molecule that protects against oxidative stress, ageing and damaging inflammation. Carlos A. Labarrere, et al. Front Nutr. 2022;9:1007816. PMC9664149, F6

Oxidative stress, reduced glutathione (GSH) and lung diseases. (1) Lung diseases affect alveolar cells increasing reactive oxygen species (ROS) production, reduce Kelch-like ECH-associated protein 1 (Keap1)-Nuclear factor erythroid 2-related factor 2 (Nrf2)-antioxidant response element (ARE) redox regulator pathway and become defective for surfactant production. Damaged/apoptotic cells cause alveolar cell activation of nuclear factor (NF)-κB and release cytokines like interleukin (IL)-8. Alveolar type I cells augment ROS production via toll-like receptors (TLRs) 1 and 2. Inflammation enhances neutrophil extracellular trap (NET) release and increases ROS production. (2) Inflammation associated to lung diseases augments macrophage’s ROS production, inhibiting Nrf2 activation and enhancing NF-κB upregulation. ROS are counterbalanced by enzymes like superoxide dismutase (SOD), catalase (Cat), glutathione S-transferase (GST), and glutathione peroxidase (GPx) to protect cells from oxidative damage caused by nicotinamide adenine-dinucleotide phosphate (NADPH) oxidase 2 (NOX2), superoxide (O2–), hydrogen peroxide (H2O2), and myeloperoxidase (MPO). Capillary neutrophils migrate to and from alveoli by trans-endothelial (TEM) and reverse transmigration (rTEM), respectively. Inflammation can cause excessive ROS production in capillaries, red blood cell (RBC) dysfunction, thrombosis and alveolar damage. (3) Activated alveolar macrophages release increased levels of IL-1β, IL-6, IL-8, and tumor necrosis factor (TNF)-α. Inflammation-associated activated macrophages (via TLRs) reduce enzymes like SOD and Cat, among others, and activate NF-κB. NOX2 activation increases ROS production that enhance NF-κB activation. Glutathione (GSH) precursors (Cystine, cysteine, N-acetyl cysteine, NAC), and selenium (Se) restore GSH and GPx, respectively, to counteract the effects of ROS. (4) Alveolar macrophages engulf microbes and apoptotic cells via Fc (γ/α/μ) and scavenger receptors and/or pattern recognition protein receptors (PRPRs) leading to increased ROS production and cytokine release. MPO, nitric oxide (NO), O2–, and H2O2 through the Fenton and Haber-Weiss reactions that generate hydroxyl radicals, participate in ROS and RNS generation. Lung disease-associated inflammation and apoptosis [via TLRs and glycosaminoglycans (GAGs)] enhance alveolar cell ROS production that via p38MAPK, NF- κB, and AP-1 activation, contribute to epithelial injury and further inflammation. (5) Neutrophils contribute to O2– production, lipid peroxidation and increased oxidative stress to promote a cytokine storm (). Administration of GSH precursors [cystine, cysteine, NAC; see (3), (4), and (5)] facilitate GSH formation to reduce oxidative stress. Abbreviations: PRRs, pattern recognition receptors; ɣ-GCS, ɣ-glutamyl cysteine synthetase; DAMPs, damage associated molecular patterns; Prxs, peroxiredoxins; NAC, N-acetyl cysteine; ɣ-GT, ɣ-glutamyl transpeptidase; PAMPs, pathogen associated molecular patterns; LPC, lysophosphatidylcholine.

Automatic matches of the figure's words to Homo sapiens gene names (unchecked): MPO, CAT, NOG, GPX1, COPD, CRP
